Pathway figure: Dock derived compound against laminin receptor (37 LR) exhibits anti-cancer properties in a prostate cancer cell line model
Paper: A dock derived compound against laminin receptor (37 LR) exhibits anti-cancer properties in a prostate cancer cell line model. Charles Samuel Umbaugh, et al. Oncotarget. 2018 Jan 19;9(5):5958-5978. PMC5814187, F8
Automatic matches of the figure's words to Homo sapiens gene names (unchecked): MCM3, KPNA2, MCM4, ASNS, TP53, MCM6, WDHD1, UBE2C, FTH1, UBE2S

Caption: Significantly up and down regulated proteins were analyzed using Ingenuity Pathway Analysis Software and mapped to canonical pathways.
